Necrosis
Key event 1263, AOP-Wiki

Level of organisation: Tissue
Component: process necrotic cell death (GO:0070265), action increased
Upstream events: Increase, Mitochondrial dysfunction; Release, Cytokine
Downstream events: Activation of inflammation pathway
Life stages: Not Otherwise Specified
Sex: Unspecific (high)

Part of:
- AOP from chemical insult to cell death (AOP 205, as adverse outcome)
- Co-exposure to microplastics and cadmium leading to progression from NAFLD to liver tumorigenesis (AOP 638, as key event)

How it works:
Necrosis is an uncontrolled form of cell death triggered by injury, trauma, or infection[1]. Its cellular mechanisms involve a cascade of events that break down cellular components and release intracellular contents into the extracellular space[2]. Unlike non-inflammatory cell death, the released intracellular contents activate the immune system and harm neighboring cells, frequently causing localized inflammation and tissue damage[3-4].

How it is measured or detected:
1. Morphological Evaluation: Live-cell phase-contrast microscopy reveals classic necrotic features, such as high-amplitude organelle/cellular swelling ("ballooned" morphology) followed by plasma membrane rupture. Cytospin samples with eosin–methylene blue staining further identify necrotic cells by their "ghost cell" appearance with ruptured cytoplasm and swollen intact nuclei[5].
2. Membrane Permeability & Caspase Inactivity: Multiparametric flow cytometry using Annexin V-FITC and Propidium Iodide (PI) shows an Annexin V+/PI+ profile due to rapid plasma membrane disruption. Combining PI with FLICA probes yields a FLICA-/PI+ pattern, confirming the absence of caspase activation[5].

References:
[1] Golstein P, Kroemer G. Cell death by necrosis: towards a molecular definition. Trends Biochem Sci. 2007 Jan;32(1):37-43. doi: 10.1016/j.tibs.2006.11.001. Epub 2006 Dec 1. PMID: 17141506.
[2] Khalid N, Azimpouran M. Necrosis Pathology. 2023 Mar 6. In: StatPearls [Internet]. Treasure Island (FL): StatPearls Publishing; 2026 Jan–. PMID: 32491559.
[3] Vanden Berghe T, Linkermann A, Jouan-Lanhouet S, Walczak H, Vandenabeele P. Regulated necrosis: the expanding network of non-apoptotic cell death pathways. Nat Rev Mol Cell Biol. 2014 Feb;15(2):135-47. doi: 10.1038/nrm3737. PMID: 24452471.
[4] Park W, Wei S, Kim BS, Kim B, Bae SJ, Chae YC, Ryu D, Ha KT. Diversity and complexity of cell death: a historical review. Exp Mol Med. 2023 Aug;55(8):1573-1594. doi: 10.1038/s12276-023-01078-x. Epub 2023 Aug 23. Erratum in: Exp Mol Med. 2023 Sep;55(9):2083. doi: 10.1038/s12276-023-01107-9. PMID: 37612413; PMCID: PMC10474147.
[5] Costigan A, Hollville E, Martin SJ. Discriminating Between Apoptosis, Necrosis, Necroptosis, and Ferroptosis by Microscopy and Flow Cytometry. Curr Protoc. 2023 Dec;3(12):e951. doi: 10.1002/cpz1.951. PMID: 38112058.